Pathway figure: Diverse types and molecular mechanisms of the Wnt signaling pathway
Paper: Unlocking the role of non-coding RNAs in prostate cancer progression: exploring the interplay with the Wnt signaling pathway. Tong Bu, et al. Front Pharmacol. 2023;14(20):1269233. PMC10565042, F1
Automatic matches of the figure's words to Homo sapiens gene names (unchecked): RYK, RAC1, DAAM1, RHOA, CTNNB1, APC, ROCK2, CDC42

Caption: The diverse types and molecular mechanisms of the Wnt signaling pathway. This diagram illustrates the classification and members of the Wnt signaling pathway. The Wnt signaling pathway can be categorized into three classes: (1) Wnt/β-catenin signal transduction, (2) Wnt/PCP signal transduction, (3) Wnt/Ca2+ signal transduction. In the Wnt/β-catenin pathway, Wnt ligands bind to Frizzled receptors and LRP co-receptors, leading to the activation of the disheveled protein and subsequent inactivation of Axin protein. This results in the accumulation of β-catenin in the cytoplasm, its translocation into the nucleus, and binding to TCF/LEF transcription factors, ultimately inducing downstream gene expression. Wnt/PCP signaling pathway involved in cell polarity, tissue morphogenesis, cell adhesion, and directional migration through JNK and Rho GTPase signaling pathways. The Wnt/Ca2+ signaling pathway modulates gene expression and cell behavior by regulating intracellular Ca2+ levels. Abbreviations: Wnt, Wingless-related integration site; LRP, Low-density lipoprotein receptor-related protein; GSK3β, Glycogen Synthase Kinase 3 beta; CKIα, Casein kinase I alpha; Axin, Axis inhibitor; APC, Adenomatous Polyposis Coli; TCF, T-cell factor; LEF, Lymphoid enhancer-binding factor; RAC1, Ras-related C3 botulinum toxin substrate 1; DAMM1, Disheveled-associated activator of morphogenesis 1; JNK, c-Jun N-terminal kinase; RhoA, Ras homolog family member A; c-JUN, Cellular Jun oncogene; ROCK2, Rho-associated coiled-coil kinase 2; AP-1, Activator protein 1; PIP2, Phosphatidylinositol 4,5-bisphosphate; IP3, Inositol trisphosphate; DAG, Diacylglycerol; CDC42, Cell division control protein 42 homolog; TAK1, Transforming growth factor-beta-activated kinase 1; CAMKII, Ca2+/calmodulim-dependent protein kinase II; NFAT, Nuclear factor of activated T-cells.
